ZCWPW1 (Homo sapiens): relations recorded in Comparative Toxicogenomics Database

ZCWPW1 is affected by Selenium [PMID 19244175]; Vitamin E [PMID 19244175]; aristolochic acid A [PMID 33212167]; atrazine [PMID 22378314]; benzo[a]pyrene [PMID 26238291, 27901495]; benzo[a]pyrene diol epoxide I [PMID 26238291]; copper(II) sulfate [PMID 19549813]; rotenone [PMID 29955902]; silicon dioxide [PMID 25351596]; sodium arsenite [PMID 34032870]; sunitinib [PMID 31533062]; thapsigargin [PMID 22378314, 29453283]; tunicamycin [PMID 29453283]; valproic acid [PMID 25979313, 29154799].